Carbon Dioxide
Mus musculus, Comparative Toxicogenomics Database, MeSH D002245

Interactions in context:
- NEIL1 affects the abundance of Carbon Dioxide (PMID 21285402)
- Carbon Dioxide binds to [Heme binds to NGB protein] (PMID 16684569)
- PPARA protein promotes the reaction [[GW 7647 results in increased oxidation of Palmitic Acid] which results in increased abundance of Carbon Dioxide] (PMID 21324916)
- [RAPGEF3 protein affects the susceptibility to Dietary Fats] which affects the chemical synthesis of Carbon Dioxide (PMID 27381457)

Effects on cell and tissue processes:
- [Dinitrophenols results in increased negative regulation of ATP biosynthetic process] which results in increased abundance of Carbon Dioxide, in Liver, Hepatocytes, Cells, Cultured (PMID 31974165)
- Carbon Dioxide inhibits the reaction [Dust results in increased positive regulation of cell death], in Macrophages, Cell Line (PMID 25735930)
- Carbon Dioxide inhibits the reaction [Industrial Waste results in increased positive regulation of cell death], in Macrophages, Cell Line (PMID 25735930)
- [Metformin results in decreased tricarboxylic acid cycle] which results in decreased chemical synthesis of Carbon Dioxide, in Liver, Hepatocytes, Cells, Cultured (PMID 31974165)
